MNXR105794: Y+LAT2 Utilized transport

Reaction: Na(+) (MNXM27) [side 1] + glycine (MNXM29) [side 2] + L-homoserine (MNXM353) [side 1] = Na(+) (MNXM27) [side 2] + glycine (MNXM29) [side 1] + L-homoserine (MNXM353) [side 2]
Mass and charge balanced. Transport between compartments.

The same reaction in each source database:
- BiGG r1882 (Y+LAT2 Utilized transport): L-Homoserine [cytosol] + Sodium [cytosol] + Glycine [extracellular] = Glycine [cytosol] + L-Homoserine [extracellular] + Sodium [extracellular]
- VMH r1882: Sodium [extracellular] + Glycine [cytosol] + L-homoserine [extracellular] => Sodium [cytosol] + Glycine [extracellular] + L-homoserine [cytosol]
